# C1b-C1y:*-O2x:C1c+O1a-C1y+O1a; O1a-O2x:*-C1y:C8y-C8y
KEGG reaction class RC03145 (atom-type changes at the reaction centre, the different atoms and the matched atoms)

Substrate-product pairs
Versiconal / Versiconol
Versiconal hemiacetal acetate / Versiconol acetate
1'-Hydroxyversicolorone / Versicolorone

Reactions
Versiconol + NADP+ <=> Versiconal + NADPH + H+ (R10400)
Versiconol acetate + NADP+ <=> Versiconal hemiacetal acetate + NADPH + H+ (R10399)
Versicolorone + NADP+ <=> 1'-Hydroxyversicolorone + NADPH + H+ (R09756)

Pathways
Aflatoxin biosynthesis (rn00254)
Biosynthesis of secondary metabolites (rn01110)

Orthologs
versiconal hemiacetal acetate reductase [EC:1.1.1.353] (K17647)
